Probable ATP-dependent RNA helicase DDX4 (gene DDX4, UniProt Q9NQI0, HMDBP11680, locus 5p15.2-p13.1); also called DEAD box protein 4, Vasa homolog

Organism: Homo sapiens
EC: 3.6.4.13
Specific function: May play a role in germ cell development. May play a role in sperm motility.

Associated metabolites:
Adenosine triphosphate; Water; ADP; Phosphate

Gene Ontology:
Biological process: regulation of protein localization; sperm motility; leptotene; spermatogenesis; multicellular organismal development; male meiosis I
Cellular component: perinuclear region of cytoplasm; nucleus; piP-body; chromatoid body; pi-body
Molecular function: ATP-dependent helicase activity; nucleic acid binding; ATP binding